sacY regulon
Bacillus subtilis 168, SubtiWiki

transcriptional antiterminator

Regulator gene: transcriptional antiterminator
Function: regulation of sucrose utilization
Locus: BSU_38420

Activated targets (4):
Operon sacB-levB
  - sacB (BSU_34450), levansucrase: antitermination
  - levB (BSU_34460), endolevanase: antitermination
Operon sacX-sacY
  - sacX (BSU_38410), sucrose-specific PTS permease, EIIBC component: antitermination
  - sacY (BSU_38420), transcriptional antiterminator: antitermination
